GSK3 as a Regulator of Cytoskeleton Architecture: Consequences for Health and Disease
GSK3 as a Regulator of Cytoskeleton Architecture: Consequences for Health and Disease. Daria Hajka, et al. Cells. 2021 Aug;10(8):2092. PMC8393567, F2

GSK3β is engaged in synaptogenesis by regulation of maturation of pre- and postsynaptic termini. In the axon, GSK3β regulates the stabilization and assembly of microtubules by interaction with and phosphorylation of several microtubule-binding proteins (e.g., MAP1B). Activation of GSK3β stimulates axonal elongation, whereas inhibition of the kinase promotes axonal branching. Constitutive activity of GSK3 leads to the formation of multiple axons thus, the PI3K/Akt pathway activation is indispensable to achieve proper neuronal polarity during cell differentiation. Active GSK3β also inhibits the Wnt signaling pathway, which results in the reduction in Synapsin 1 expression. Thus, inhibition of GSK3β leads to Wnt- and Synapsin 1-dependent axonal remodeling and synaptogenesis. In dendrites, GSK3β activates Arp2/3 protein, which is responsible for actin filaments branching. Thus, GSK3β participates in the transformation of filopodia into dendritic spines.

Automatic matches of the figure's words to Homo sapiens gene names (unchecked): MAP1B, GSK3B, WNT7A
Automatic matches of the figure's words to Mus musculus gene names (unchecked): Map1b, Gsk3b, Wnt7a
